tertiapin
Homo sapiens, Comparative Toxicogenomics Database, MeSH C029738

Interactions in context:
- tertiapin inhibits the reaction [[Carbachol results in increased activity of [GRM4 protein binds to KCNJ3 protein]] which results in increased import of Thallium] (PMID 18171729)
